A lipid-related gene of Arabidopsis thaliana (LIPID MAPS Proteome Database).

EC Number: 2.7.1.68
Summary: Encodes a protein with phosphatidylinositol-4-phosphate 5-kinase activity that plays a role in pollen tip growth. The enzyme localizes to the apical plasma membrane and adjacent cytosolic region of pollen tubes. Overexpression of this gene leads to increased deposition of pectin in the cell wall at the tip of the pollen tube and causes altered pollen tube morphology.
Catalytic Activity: ATP + 1-phosphatidyl-1D-myo-inositol 4- phosphate = ADP + 1-phosphatidyl-1D-myo-inositol 4,5-bisphosphate.
Similarity: Contains 1 PIPK domain. {ECO:0000255 PROSITE- ProRule:PRU00781}.
Similarity: Contains 8 MORN repeats. {ECO:0000305}.
KEGG pathways: Endocytosis; Inositol phosphate metabolism; Metabolic pathways
Reactome pathways: Synthesis of PIPs at the plasma membrane
GO function: 1-phosphatidylinositol-4-phosphate 5-kinase activity (IDA); ATP binding (IEA)
GO process: endocytosis (IMP); establishment of tissue polarity (IMP); phosphatidylinositol metabolic process (IDA); phosphatidylinositol phosphorylation (IDA); plant-type cell wall modification (IMP); pollen germination (IGI); pollen tube growth (IMP); stomatal movement (IMP)
GO component: apical plasma membrane (IDA); cytosol (IDA); plasma membrane (IDA); pollen tube (IDA)
Domains: MORN motif; Phosphatidylinositol-4-phosphate 5-kinase; Phosphatidylinositol-4-phosphate 5-kinase, C-terminal; Phosphatidylinositol-4-phosphate 5-kinase, N-terminal domain; Phosphatidylinositol-4-phosphate 5-kinase, core; Phosphatidylinositol-4-phosphate 5-kinase, core, subgroup; Phosphatidylinositol-4-phosphate 5-kinase, plant

Together, these records describe PIP5K4, phosphatidylinositol-4-phosphate 5-kinase 4 (Arabidopsis thaliana).